Organism: Bos taurus
Source: PhosphoSitePlus regulatory sites

Modified sites with a known effect (4):
- K5 acetylation: ___SGRGkGGKGLGK | function: methylation | process: cell cycle regulation | note: complex relationship of acetylation and methylation of CpG dinucleotides on DNA, during development  of gametogenesis and embryogenesis | PMID 18698155
- K8 acetylation: SGRGKGGkGLGKGGA | function: methylation | process: cell cycle regulation | note: complex relationship of acetylation and methylation of CpG dinucleotides on DNA, during development  of gametogenesis and embryogenesis | PMID 18698155
- K12 acetylation: KGGKGLGkGGAKRHR | function: methylation | process: cell cycle regulation | note: complex relationship of acetylation and methylation of CpG dinucleotides on DNA, during development  of gametogenesis and embryogenesis | PMID 18698155
- K16 acetylation: GLGKGGAkRHRKVLR | function: methylation | process: cell cycle regulation | note: complex relationship of acetylation and methylation of CpG dinucleotides on DNA, during development  of gametogenesis and embryogenesis | PMID 18698155

Protein: H4-16 (H4 histone 16)
Protein type: DNA-binding
UniProt: NP_001139343
